Vernodalol
KEGG compound C09577

[Properties]
Formula: C20H24O8
Exact mass: 392.1471
Mol weight: 392.40

[Classification]
Phytochemical compounds > Terpenoids > Sesquiterpenoids (C15) > Others

[Cross-references]
CAS: 65388-17-2
PubChem: 11768
KNApSAcK: C00003385
NIKKAJI: J20.180D
